N-Glycan biosynthesis

Organism: Cryptosporidium parvum Iowa II
Source: Library of Apicomplexan Metabolic Pathways (LAMP)

The term ‘Glycan’ refers to oligosaccharides or polysaccharides. They also refer to glycoconjugates such as glycolipids and glycoproteins. Two different types of glycans attached to proteins are N-glycans and O-glycans. N-glycans, more precisely N-linked glycans are attached to the Asp residue of the tripeptide sequence of Asp-X-Ser/Thr (X is any amino acid except Pro) of proteins. In most eukaryotes, the N-glycan anchors are derived from a 14-sugar oligosaccharide containing 9 mannose, 3 glucose and 2 N-acetylglucosamine molecules. This process begins with the addition of 2 N-acetylglucosamine to dolichyl-phosphate in the cytoplasmic side of endoplasmic reticulum membrane. After the addition of 2 N-acetylglucosamine and 5 mannose residues, the remaining process continues in the internal side of ER. Then the enzyme oligosaccharide-protein glycosyltransferase links this glycan anchor to the above mentioned Asp residue of polypeptides in the lumen of ER. The glycan anchor can then be processed (by trimming and extension of sugar residues) to produce various types of N-glycans. This process takes place in golgi apparatus. The main processing includes removal of glucose and mannose residues and addition of N-acetylglucosamine, N-acetylneuraminic acid and fucose residues. The attachment of the glycan anchors is important for the proper folding of many proteins.
Of the enzymes required for the incorporation of 9 mannose, 2 N-acetylglucosamine and 3 glucose residues, the enzymes for the incorporation of second N-acetylglucosamine and third glucose residues are missing in Cryptosporidium parvum and Cryptosporidium hominis, whereas the enzymes for the incorporation of all three glucose residues and the second N-acetylglucosamine residues are missing in Cryptosporidium muris genome. The comparison to the N-glycan biosynthesis pathway of Toxoplasma gondii showed that the last two enzymes in T. gondii pathway catalysing the removal of 4 mannose residues and the addition of third N-acetylglucosamine residue are absent in Cryptosporidium species.

Sources and fates of metabolites:
- substrate Dolichol, from Host
- substrate Farnesyl-PP, from Terpenoid metabolism
- substrate Isopentenyl-PP, from Host
- substrate UDP-Glucose, from Starch metabolism
- product Glucose, used in Glycolysis, Starch metabolism
- substrate UDP-N-acetyl-glucosamine, from Aminosugars metabolism
- substrate GDP-D-mannose, from Mannose and fructose metabolism

Enzymes:
- Dolichyl-phosphate beta-glucosyltransferase (ALG5); EC Number: 2.4.1.117; Gene id: cgd5_2590
- Dolichyl-diphosphooligosaccharide-protein glycotransferase (STT); EC Number: 2.4.1.119; Gene id: cgd2_1650
- Dolichyl-diphosphooligosaccharide-protein glycotransferase (STT); EC Number: 2.4.1.119; Gene id: cgd6_2040
- Mannosyltransferase (ALG3/9/12); EC Number: 2.4.1.130 (Entry transferred to 2.4.1.258, 2.4.1.259, 2.4.1.260 & 2.4.1.261); Gene id: cgd3_3590
- alpha-1,2-mannosyltransferase (ALG11); EC Number: 2.4.1.131; Gene id: cgd4_2990
- Mannosyltransferase (ALG2); EC Number: 2.4.1.132; 2.4.1.257; Gene id: cgd1_230
- N-acetylglucosaminyldiphospho dolichol N-acetylglucosaminyltransferase (ALG14); EC Number: 2.4.1.141; Gene id: Missing in annotation
- Chitobiosyldiphosphodolichol beta-mannosyltransferase (ALG1); EC Number: 2.4.1.142; Gene id: cgd7_1810
- Dol-P-Glc:Glc1-Man9-GlcNAc2-PP -Dol alpha-1,3-glucosyltransferase (ALG8); EC Number: 2.4.1.265; Gene id: cgd1_2100
- Dol-P-Glc:Man9-GlcNAc2-PP-Dol alpha-1,3-glucosyltransferase (ALG6); EC Number: 2.4.1.267; Gene id: cgd4_3120
- Dolichyl-phosphate beta-D-mannosyltransferase (DPM1); EC Number: 2.4.1.83; Gene id: cgd5_2040
- Farnesyltransferase; EC Number: 2.5.1.29; Gene id: cgd1_1980
- Dolichol kinase; EC Number: 2.7.1.108; Gene id: cgd2_1560
- UDP-N-acetylglucosamine-dolichyl-phosphate N-acetylglucosaminephospho transferase (ALG7); EC Number: 2.7.8.15; Gene id: cgd5_2240
- Glucan 1,3-alpha-glucosidase (GANAB); EC Number: 3.2.1.84; Gene id: cgd3_1580
- Glucan 1,3-alpha-glucosidase (GANAB); EC Number: 3.2.1.84; Gene id: cgd8_1420
- Dolichyldiphosphatase; EC Number: 3.6.1.43; Gene id: cgd8_5200
